# ARRDC2
Organism: Homo sapiens
Identifier: Q8TBH0
Protein name: Arrestin domain-containing protein 2

Regulation collected from pathway and interaction resources:
- AR (Androgen receptor) regulates transcription of ARRDC2 [HTRIdb; PMID 20610535]

Intercellular roles and location: intracellular